Enzyme: thioethanolamine S-acetyltransferase
EC 2.3.1.11
Class: Transferases > Acyltransferases > Transferring groups other than aminoacyl groups
Systematic name: acetyl-CoA:2-aminoethanethiol S-acetyltransferase
Also called: thioltransacetylase B; thioethanolamine acetyltransferase; acetyl-CoA:thioethanolamine S-acetyltransferase

Reaction:
* acetyl-CoA + 2-aminoethanethiol = CoA + S-(2-aminoethyl)thioacetate

Reactions in KEGG:
* Acetyl-CoA + Cysteamine <=> CoA + S-Acetylthioethanolamine (R03668)

Substrates:
* acetyl-CoA; 2-aminoethanethiol

Products:
* CoA; S-(2-aminoethyl)thioacetate

Comment:
* 2-Sulfanylethan-1-ol (2-mercaptoethanol) can act as a substrate [1].

History:
* EC 2.3.1.11 created 1961, modified 2006

References:
* BRADY RO and STADTMAN ER. Enzymatic thioltransacetylation. J Biol Chem 211:621-9 (1954) PMID:13221570
* Gunsalus IC. Group transfer and acyl-generating functions of lipoic acid derivatives. In: McElroy WD, Glass B (eds). A Symposium on the Mechanism of Enzyme Action. Baltimore: Johns Hopkins Press; 1954. p. 545-580.
